S1pr1
Organism: Mus musculus
Protein name: Sphingosine 1-phosphate receptor 1

Ligands in cell-cell communication lists:
Gnai2 (Guanine nucleotide-binding protein G(i) subunit alpha-2): listed by Cain 2020, LIANA mouse consensus, OmniPath ligrecextra, Skelly 2018; PMID 32196115
Pdgfb (Platelet-derived growth factor subunit B): listed by Cain 2020, LIANA mouse consensus, Skelly 2018
Spp1 (Osteopontin): listed by Baccin 2020, LIANA mouse consensus, Skelly 2018; ecm ligand; curators' verdict: incorrect
A0A0R4IZW4: listed by OmniPath ligrecextra; PMID 32196115
Agt (Angiotensinogen): listed by NicheNet v1; predicted
Apln (Apelin): listed by NicheNet v1; predicted
Ccl19 (C-C motif chemokine 19): listed by NicheNet v1; predicted
Ccl20 (C-C motif chemokine 20): listed by NicheNet v1; predicted
Ccl21a (C-C motif chemokine 21a): listed by NicheNet v1; predicted
Ccl25 (C-C motif chemokine 25): listed by NicheNet v1; predicted
Ccl28 (C-C motif chemokine 28): listed by NicheNet v1; predicted
Ccl5 (C-C motif chemokine 5): listed by NicheNet v1; predicted
Cort (Cortistatin): listed by NicheNet v1; predicted
Cxcl1 (Growth-regulated alpha protein): listed by NicheNet v1; predicted
Cxcl10 (C-X-C motif chemokine 10): listed by NicheNet v1; predicted
Cxcl11 (C-X-C motif chemokine 11): listed by NicheNet v1; predicted
Cxcl12 (Stromal cell-derived factor 1): listed by NicheNet v1; predicted
Cxcl13 (C-X-C motif chemokine 13): listed by NicheNet v1; predicted
Cxcl16 (C-X-C motif chemokine 16): listed by NicheNet v1; predicted
Cxcl2 (C-X-C motif chemokine 2): listed by NicheNet v1; predicted
Cxcl5 (C-X-C motif chemokine 5): listed by NicheNet v1; predicted
Cxcl9 (C-X-C motif chemokine 9): listed by NicheNet v1; predicted
D3Z4N2: listed by OmniPath ligrecextra; PMID 9488656
Gal (Galanin peptides): listed by NicheNet v1; predicted
Gm13306: listed by NicheNet v1; predicted
Hc: listed by NicheNet v1; predicted
Insl5 (Insulin-like peptide INSL5): listed by NicheNet v1; predicted
Npy (Pro-neuropeptide Y): listed by NicheNet v1; predicted
Pdyn (Proenkephalin-B): listed by NicheNet v1; predicted
Penk (Proenkephalin-A): listed by NicheNet v1; predicted
Pf4 (Platelet factor 4): listed by NicheNet v1; predicted
Pmch (Pro-MCH): listed by NicheNet v1; predicted
Pnoc (Prepronociceptin): listed by NicheNet v1; predicted
Pomc (Pro-opiomelanocortin): listed by NicheNet v1; predicted
Ppbp: listed by NicheNet v1; predicted
Ppy (Pancreatic polypeptide prohormone): listed by NicheNet v1; predicted
Pyy (Peptide YY): listed by NicheNet v1; predicted
Rln3 (Relaxin-3): listed by NicheNet v1; predicted
Saa1 (Serum amyloid A-1 protein): listed by NicheNet v1; predicted
Sgpp1 (Sphingosine-1-phosphate phosphatase 1): listed by Cain 2020
Sphingosine 1-phosphate: listed by MEBOCOST; metabolite receptor; PMID 24977489, 25197261
Sst (Somatostatin): listed by NicheNet v1; predicted